Organism: Homo sapiens
Source: OmniPath curated transcription factor targets

Targets, with the resources that list them (1):
- SPAG6 (sperm associated antigen 6): CollecTRI, DoRothEA, ExTRI, NTNU.Curated, TRRUST; PMID 20668334

Transcription factor: SOX5 (SRY-box transcription factor 5)
